RHEA:48264: S-sulfosulfanyl-L-cysteine sulfohydrolase

Enzyme classification: EC 3.1.6.20, S-sulfosulfanyl-L-cysteine sulfohydrolase
Equation: S-sulfosulfanyl-L-cysteinyl-[SoxY protein] + H2O = S-sulfanyl-L-cysteinyl-[SoxY protein] + sulfate + H(+)
Participants:
- S-sulfosulfanyl-L-cysteinyl-[SoxY protein]: GENERIC:14328; reactive part an S-sulfosulfanyl-L-cysteine residue (CHEBI:139321)
- H2O [water]: CHEBI:15377; formula H2O, charge 0; SMILES O
- S-sulfanyl-L-cysteinyl-[SoxY protein]: GENERIC:14689; reactive part S-sulfanyl-L-cysteine residue (CHEBI:61963)
- sulfate: CHEBI:16189; formula O4S, charge -2; SMILES O=S(=O)([O-])[O-]
- H(+) [hydron]: CHEBI:15378; formula H, charge 1; SMILES [H+]
Reaction SMILES (left to right): *N[C@@H](CSSS(=O)(=O)[O-])C(*)=O.[H]O[H]>>*N[C@@H](CSS)C(*)=O.O=S(=O)([O-])[O-].[H+]
Status: approved, chemically balanced.
Cross-references: MetaCyc RXN-11952; KEGG R12096

Literature: PMID:14651972, PMID:16133204, PMID:11513876, PMID:28257465, PMID:11425697, PMID:16995898
